A KEGG ortholog group

Pathways
- Autophagy - other (map04136)
- Autophagy - yeast (map04138)
- Autophagy - animal (map04140)
- Phagosome (map04145)
- Longevity regulating pathway (map04211)
- Longevity regulating pathway - multiple species (map04213)
- Ferroptosis (map04216)
- NOD-like receptor signaling pathway (map04621)
- RIG-I-like receptor signaling pathway (map04622)
- Shigellosis (map05131)

Diseases
- Autosomal recessive spinocerebellar ataxias (H01891)

Functional classification
- KEGG Orthology (KO) > Brite Hierarchies > Protein families: genetic information processing > Membrane trafficking
- KEGG Orthology (KO) > Brite Hierarchies > Protein families: genetic information processing > Mitochondrial biogenesis
- Membrane trafficking > Autophagy > Autophagosome formation proteins > Atg12 conjugation proteins
- Mitochondrial biogenesis > Mitochondrial quality control factors > Mitophagy factors > Autophagy-related proteins

The ortholog described above: autophagy-related protein 5
KEGG ortholog K08339
Symbol: ATG5

Genes in model organisms
- Homo sapiens (human): ATG5
- Mus musculus (house mouse): Atg5
- Drosophila melanogaster (fruit fly): Atg5
- Caenorhabditis elegans (nematode): atg-5
- Saccharomyces cerevisiae (budding yeast): ATG5
- Arabidopsis thaliana (thale cress): APG5
- Rattus norvegicus (rat): Atg5
- Danio rerio (zebrafish): atg5
- Schizosaccharomyces pombe (fission yeast): atg5
- Oryza sativa japonica (Japanese rice): APG5

References
- Grand RJ et al. A novel protein expressed in mammalian cells undergoing apoptosis. Exp Cell Res 218:439-51 (1995) PMID:7796880
- Hammond EM et al. Homology between a human apoptosis specific protein and the product of APG5, a gene involved in autophagy in yeast. FEBS Lett 425:391-5 (1998) PMID:9563500
